BOD1: innate immunity interactions
Curated in InnateDB. Organism: Homo sapiens.

APP physically associates with BOD1 (FAM44B) (physical association). protein array, PMID 21832049